S100A7A
Organism: Homo sapiens
Identifier: Q86SG5
Protein name: Protein S100-A7A

Regulation collected from pathway and interaction resources:
1. Transcription factors without a cited paper, each regulates transcription of S100A7A: FOS [KEGG, PAZAR, DoRothEA confidence D]
2. Binding partners, no direction known: CEBPB [KEGG]; NFKB1 [KEGG]; S100A7L2 [HuRI, IntAct; PMID 32296183]

Intercellular roles and location: ecm, intracellular, ligand, secreted